Receptor: BMPR1A+ACVR2A
Organism: Homo sapiens

Ligands in cell-cell communication lists:
BMP2 (Bone morphogenetic protein 2): listed by CellChatDB v2, CellPhoneDB v5, ICELLNET v2; BMP signalling; secreted signaling; KEGG: hsa04350; Signaling by BMP; ligand-receptor; Cytokine: TGF; PMID 26893264, 22710174, 18436533
BMP4 (Bone morphogenetic protein 4): listed by CellChatDB v2, CellPhoneDB v5, ICELLNET v2; BMP signalling; secreted signaling; KEGG: hsa04350; Signaling by BMP; ligand-receptor; Cytokine: TGF; PMID 26893264, 22710174, 18436533
BMP5 (Bone morphogenetic protein 5): listed by CellChatDB v2, CellPhoneDB v5, ICELLNET v2; BMP signalling; secreted signaling; KEGG: hsa04350; Signaling by BMP; ligand-receptor; Cytokine: TGF; PMID 26893264, 22710174, 27481709
BMP6 (Bone morphogenetic protein 6): listed by CellChatDB v2, CellPhoneDB v5, ICELLNET v2; BMP signalling; secreted signaling; KEGG: hsa04350; Signaling by BMP; ligand-receptor; Cytokine: TGF; PMID 26893264, 22710174, 27481709
BMP7 (Bone morphogenetic protein 7): listed by CellChatDB v2, CellPhoneDB v5, ICELLNET v2; BMP signalling; secreted signaling; KEGG: hsa04350; Signaling by BMP; ligand-receptor; Cytokine: TGF; PMID 26893264, 22710174, 27481709
BMP8A (Bone morphogenetic protein 8A): listed by CellChatDB v2, CellPhoneDB v5, ICELLNET v2; BMP signalling; secreted signaling; KEGG: hsa04350; Signaling by BMP; ligand-receptor; Cytokine: TGF; PMID 26893264, 22710174, 27481709
GDF5 (Growth/differentiation factor 5): listed by CellChatDB v2, CellPhoneDB v5, ICELLNET v2; BMP signalling; secreted signaling; KEGG: hsa04350; Signaling by Growth differentiation factor; ligand-receptor; Cytokine: TGF; PMID 26893264, 22710174, 27481709
GDF6 (Growth/differentiation factor 6): listed by CellChatDB v2, CellPhoneDB v5, ICELLNET v2; BMP signalling; secreted signaling; KEGG: hsa04350; Signaling by Growth differentiation factor; ligand-receptor; Cytokine: TGF; PMID 26893264, 22710174, 27481709
GDF7 (Growth/differentiation factor 7): listed by CellChatDB v2, CellPhoneDB v5, ICELLNET v2; BMP signalling; secreted signaling; KEGG: hsa04350; Signaling by Growth differentiation factor; ligand-receptor; Cytokine: TGF; PMID 26893264, 22710174, 27481709
BMP8B (Bone morphogenetic protein 8B): listed by CellChatDB v2, ICELLNET v2; BMP signalling; secreted signaling; KEGG: hsa04350; Cytokine: TGF; PMID 26893264, 27481709